# Fur regulon

Organism: Synechococcus elongatus PCC 7942
Source: RegPrecise 3
Regulator type: Transcription factor
Regulation mode: repressor
Size: 8 genes in 5 operons
Method: comparative genomics reconstruction; positions are relative to the first gene's start codon

Regulated operons:
- isiA-isiB. Site: ATTGAGAATTATTGTAAAT at -45 (score 5.2). Genes: isiA (Synpcc7942_1542): Photosystem II chlorophyll-binding protein; isiB (Synpcc7942_1541): Flavodoxin.
- cce_4396. Site: AATAAAAAAGTTTCGTAAT at -30 (score 4). Genes: cce_4396 (Synpcc7942_0938): Predicted transcription regualator, ArsR family.
- ctaA-ctaB. Site: GATGACAATATTTTTCGAT at -158 (score 4.3). Genes: ctaA (Synpcc7942_2601): Heme A synthase; ctaB (Synpcc7942_2600): Protoheme IX farnesyltransferase.
- psaA-psaB. Site: TCTTTGAATTATTGTTAAT at -296 (score 3.3). Genes: psaA (Synpcc7942_2049): Photosystem I P700 chlorophyll A apoprotein A1; psaB (Synpcc7942_2048): Photosystem I P700 chlorophyll A apoprotein A2.
- afuC. Site: ATTGAGAATAAATCGCAGA at -81 (score 4.2). Genes: afuC (Synpcc7942_1406): Predicted Fe(3+) ABC transport system, ATP-binding protein.

Biological process: Iron homeostasis
Effector: Iron ion, (Fe2+)
Regulator family: FUR
Regulator locus tag: SYNPCC7942_0987
Regulog: Fur - Cyanobacteria
